Organism: Homo sapiens

Regulation collected from pathway and interaction resources:
CNOT1+CNOT10+CNOT11+CNOT2+CNOT3+CNOT4+CNOT6+CNOT6L+CNOT7+CNOT8+CNOT9+TNKS1BP1 complex inhibits [this gene product] [SIGNOR; PMID 31320642]
CUL5+ELOB+ELOC+RNF7 complex inhibits [this gene product] [SIGNOR; PMID 20603330]
NEDD4 (E3 ubiquitin-protein ligase NEDD4) inhibits [this gene product] [SIGNOR; PMID 28585553]
SPSB2 (SPRY domain-containing SOCS box protein 2) inhibits [this gene product] [SIGNOR; PMID 20603330]
CNOT1+CNOT10+CNOT11+CNOT2+CNOT3+CNOT4+CNOT6+CNOT6L+CNOT7+CNOT8+CNOT9+TNKS1BP1 complex represses the mRNA of [this gene product] [SIGNOR; PMID 31320642]
Binding partners, no direction known: CNOT1 [ELM, HINT, LMPID; PMID 24736845, 33961781]; MAGEA12 [HuRI, IntAct; PMID 25416956, 31515488, 32296183]

Intercellular roles and location: intracellular

Target: NANOS2
Identifier: P60321
Protein name: Nanos homolog 2